microRNA: rno-miR-19b-3p
Species: Homo sapiens
Database: miRTarBase
Content: experimentally tested microRNA to target interactions; genes are those of the organism named

Repressed targets with strong evidence (2):
- TRIM54 (tripartite motif containing 54): Luciferase reporter assay (site UGUGUUAUAUGUUGUUUUGCACA, UAUGUUGUUUUAAUAAAUGCAGA); PMID 24117217
- FBXO32 (F-box protein 32): Luciferase reporter assay (site AUCCUGUAUAACUUAUUUGCACA); PMID 24117217
